A lipid-related gene of Arabidopsis thaliana (LIPID MAPS Proteome Database).

EC Number: 3.1.1.-
Summary: member of Lipase proteins
Disruption Phenotype: Reduced pollen fertility. Pollen grain exhibit a partial formation of coat and impaired water absorption and germination capacities. {ECO:0000269 Ref.6}.
Function: Required for the formation of pollen coats and male fertility. {ECO:0000269 Ref.6}.
Similarity: Belongs to the 'GDSL' lipolytic enzyme family. {ECO:0000305}.
Subcellular Location: Secreted, extracellular space, extracellular matrix, pollen coat {ECO:0000269 PubMed:11431566, ECO:0000269 Ref.6}. Note=Localized in small granules in the tapetal cells.
Tissue Specificity: Flower buds and pollen. {ECO:0000269 PubMed:11431566}.
BioCyc pathways: triacylglycerol degradation
GO function: lipase activity (ISS)
GO process: lipid catabolic process (IEA)
GO component: proteinaceous extracellular matrix (IEA)
Domains: Lipase, GDSL; Lipase, GDSL, active site

Together, these records describe EXL6, GDSL esterase/lipase EXL6 (Arabidopsis thaliana).